Compound: Ethyl (E,Z)-decadienoate
KEGG compound C08486
Also called: (2E,4Z)-2,4-Decadienoic acid ethyl ester; Ethyl trans-2,cis-4-decadienoate

Properties:
Formula: C12H20O2
Exact mass: 196.1463
Mol weight: 196.29

Classification:
Lipids > FA  Fatty acyls > FA07 Fatty esters > FA0710 Short fatty esters

Cross-references:
CAS: 3025-30-7
PubChem: 10679
ChEBI: 4896
LIPIDMAPS: LMFA07010480
KNApSAcK: C00001309
J-GLOBAL: J22.611D
